Curated chemical-gene interactions, Comparative Toxicogenomics Database
Organism: Homo sapiens

The compound results in increased expression of mRNA:
- PPARGC1A (PMID 23056435)

Compound: glucuronolactone (MeSH C004940)
